2-isopropylphenol + NADH + O2 + H(+) = 3-isopropylcatechol + NAD(+) + H2O
Rhea reaction RHEA:63520

Left side:
- 2-isopropylphenol: CHEBI:38506; formula C9H12O, charge 0; SMILES CC(C)c1ccccc1O
- NADH [NADH(2−)]: CHEBI:57945; formula C21H27N7O14P2, charge -2; SMILES NC(=O)C1=CN([C@@H]2O[C@H](COP(=O)([O-])OP(=O)([O-])OC[C@H]3O[C@@H](n4cnc5c(N)ncnc54)[C@H](O)[C@@H]3O)[C@@H](O)[C@H]2O)C=CC1
- O2 [dioxygen]: CHEBI:15379; formula O2, charge 0; SMILES O=O
- H(+) [hydron]: CHEBI:15378; formula H, charge 1; SMILES [H+]
Right side:
- 3-isopropylcatechol: CHEBI:28708; formula C9H12O2, charge 0; SMILES CC(C)c1cccc(O)c1O
- NAD(+) [NAD(1−)]: CHEBI:57540; formula C21H26N7O14P2, charge -1; SMILES NC(=O)c1ccc[n+]([C@@H]2O[C@H](COP(=O)([O-])OP(=O)([O-])OC[C@H]3O[C@@H](n4cnc5c(N)ncnc54)[C@H](O)[C@@H]3O)[C@@H](O)[C@H]2O)c1
- H2O [water]: CHEBI:15377; formula H2O, charge 0; SMILES O
Reaction SMILES (left to right): CC(C)C1=C(O)C=CC=C1.NC(=O)C1=CN([C@@H]2O[C@H](COP(=O)([O-])OP(=O)([O-])OC[C@H]3O[C@@H](N4C=NC5=C4N=CN=C5N)[C@H](O)[C@@H]3O)[C@@H](O)[C@H]2O)C=CC1.O=O.[H+]>>CC(C)C1=CC=CC(O)=C1O.NC(=O)C1=CC=C[N+]([C@@H]2O[C@H](COP(=O)([O-])OP(=O)([O-])OC[C@H]3O[C@@H](N4C=NC5=C4N=CN=C5N)[C@H](O)[C@@H]3O)[C@@H](O)[C@H]2O)=C1.[H]O[H]
Status: approved, chemically balanced.
Gene Ontology function: GO:0102323 2-isopropylphenol monooxygenase activity
Cross-references: MetaCyc RXN-13152

Literature: PMID:7811094
